Signaling pathways involved in thyroid carcinogenesis and tumor progression
When Thyroid Carcinoma Goes Bad: A Morphological and Molecular Analysis. Sylvia Papp, et al. Head Neck Pathol. 2015 Mar;9(1):16-23. PMC4382495, F2

Signaling pathways involved in thyroid carcinogenesis and tumor progression. Growth factors induce receptor tyrosine kinase dimerization, resulting in tyrosine phosphorylation within the cytoplasmic tail, leading to RAS activation. Through the subsequent activation of BRAF and MEK, ERK is activated and translocates to the nucleus, where it activates various transcription factors. Similarly, the mTOR pathway is activated. In aggressive thyroid carcinomas, E-cadherin is down-regulated and β-catenin is stabilized and translocates to the nucleus; this and other epigenetic alterations can upregulate cyclin D1. Adhesion can be altered by multiple mechanisms, including adhesion molecules and growth factors, to impact tumor-stromal interactions. BRAF-like tumors show robust activation of MAPK signaling pathway, while RAS-like tumors activate both MAPK (to a lesser extent than BRAF-like tumors) and Akt-mTOR pathway, using p90RSK as a crucial cross-link to bcl-2 signaling []. Abbreviations: Akt protein kinase B, BAD bcl-2 associated death promoter, bcl-2 B cell lymphoma 2, ERK extracellular-signal-related kinase, FGF fibroblast growth factor, FGFR FGF receptor, MEK mitogen activated protein kinase kinase, mTOR mechanistic target of rapamycin, RTK receptor tyrosine kinase, VEGF vascular endothelial growth factor, VEGFR VEGF receptor

Candidate Homo sapiens genes, from OCR of the figure and alias matching: BAD, BRAF, CDH1, CTNNB1, MTOR, CCND1
